Pathway figure: Multiple roles of the extracellular matrix (ECM) in modulating the cancer-immunity cycle
Paper: Tumor matrix remodeling and novel immunotherapies: the promise of matrix-derived immune biomarkers. Muhammad Umair Mushtaq, et al. J Immunother Cancer. 2018;6:65. PMC6029413, F2
Automatic matches of the figure's words to Homo sapiens gene names (unchecked): VCAN, CCR7, APCS

Caption: Multiple roles of the extracellular matrix (ECM) in modulating the cancer-immunity cycle. The cancer-immunity cycle progresses through tumor cell death and release of tumor antigens, tumor antigen presentation, priming and activation of T cells, trafficking of T cells, T-cell infiltration of tumor and recognition of tumor cells by effectors. Matrix remodeling shapes the inflamed immune microenvironment and plays a vital role at each step of the cancer-immunity cycle. Tumor antigen presentation and generation of the adaptive immune response depends on tumor-infiltrating Batf3-cDCs, matrikines, cytokines and chemokines of CCL and CXCL family. Versikine promotes differentiation of the potent immune-stimulator Batf3-cDCs. STING pathway activation, elicited by tumor cell-derived DNA, results in type I interferon (IFN) production and DC maturation. Endothelial cells, adhesion molecules and chemokines modulate trafficking of leukocytes. Stromal cells, including endothelial cells, pericytes and CAFs, and extracellular matrix components including collagens, GPs, GAGs and PGs, regulate infiltration and polarization of immune cells. Matrikines, cytokines and laminins regulate priming and activation of T cells. Matrix proteases and matrikines, including versikine, exert direct effects on immune cell polarization and activation. ICIs block immune checkpoints to induce anti-tumor immunity; however, the tumor matrix regulates generation and proliferation of the sustained host immune response. Matrix-derived immune biomarkers promise an innovative approach to predict response to novel immunotherapies. Abbreviations: Batf3-cDCs; Batf3-dependent classical dendritic cells, IRF8; interferon regulatory factor 8, IFN; interferon, STING; stimulator of interferon genes, CAFs; cancer-associated fibroblasts, GPs; glycoproteins, GAGs; glycosaminoglycans, PGs; proteoglycans, VCAN; versican, DCs; dendritic cells, APCs; antigen presenting cells
